ZC3HC1
Type: protein
Organism: Homo sapiens
Identifier: Q86WB0
Protein name: Zinc finger C3HC-type protein 1

Curated causal relations that act on it:
CDK1 (Cyclin-dependent kinase 1) down-regulates ZC3HC1 by phosphorylation at Ser395 (PGLEVPSsPLRKAKR); acting in CyclinB/CDK1.
  Evidence (PMID 17389604; Homo sapiens): Moreover, we found cyclin b1/cdk1 to phosphorylate nipa at ser-395 in mitosis. Mutation of both ser-359 and ser-395 impaired effective inactivation of the scfnipa complex, resulting in reduced levels of mitotic cyclin b1

CDK2 (Cyclin-dependent kinase 2) down-regulates ZC3HC1 by phosphorylation at Ser395 (PGLEVPSsPLRKAKR).
  Evidence (PMID 17389604; Homo sapiens): Moreover, we found cyclin b1/cdk1 to phosphorylate nipa at ser-395 in mitosis. Mutation of both ser-359 and ser-395 impaired effective inactivation of the scfnipa complex, resulting in reduced levels of mitotic cyclin b1

CyclinB/CDK1 (complex: CDK1, CCNB1) down-regulates ZC3HC1 by phosphorylation at Ser395 (PGLEVPSsPLRKAKR).
  Evidence (PMID 17389604; Homo sapiens): Moreover, we found cyclin b1/cdk1 to phosphorylate nipa at ser-395 in mitosis. Mutation of both ser-359 and ser-395 impaired effective inactivation of the scfnipa complex, resulting in reduced levels of mitotic cyclin b1